Mpzl3 (MGI:MGI:2442647)
GO-CAM causal activity model. Organism: Mus musculus.

Annotated activities:
- Mpzl3 acts causally upstream of or within hair cycle [mutant phenotype: PMID 15482472]
- Mpzl3 acts causally upstream of or within extracellular matrix organization [mutant phenotype: PMID 15482472]